# Ifuto
KEGG drug D09039

## Properties
* Component: Japanese angelica root, Peony root, Cnidium rhizome, Ginseng, Atractylodes rhizome, Poria sclerotium, Cinnamon bark, Millet

## Efficacy
* Antidiarrheal, Anti-inflammatory, Stomachic

## Classification
* Classification of Japanese OTC drugs > Kampo preparations > 78 Kampo formulas (210 formulas)
* Risk category of Japanese OTC drugs > Second-class OTC drugs > TCM formulas > Ifuto
* Traditional Chinese Medicine in Japan > Formulas > Formulas for stomach > Antidiarrheal and antiemetic formulas
* Traditional Chinese Medicine in Japan > Formulas > Formulas for warming the interior > Formulas for warming the interior

## Cross-references
* PubChem: 96025722
